DUMP biosynthesis in Methanococcus vannielii (strain ATCC 35089 / DSM 1224 / JCM 13029 / OCM 148 / SB)

Class: Pyrimidine metabolism

Sub-pathway: dUMP from dCTP
Step 1 of 1: dCTP deaminase, dUMP-forming, gene dcd (Mevan_0737), UniProt A6UQ71, EC 3.5.4.30
  dCTP + 2 H2O = dUMP + NH4(+) + diphosphate [RHEA:19205]
  Function: Bifunctional enzyme that catalyzes both the deamination of dCTP to dUTP and the hydrolysis of dUTP to dUMP without releasing the toxic dUTP intermediate.
  Evidence for the pathway: by sequence model
